Reaction: (3E)-phycoerythrobilin (MNXM1100855) + an apo-[C-phycocyanin alpha-subunit] (MNXM148904) = a [C-phycoerythrin alpha-subunit]-Cys82-phycoerythrobilin (MNXM148693)
Mass and charge balanced.

The same reaction in each source database:
- MetaCyc: [C-phycocyanin alpha-subunit]-Cys84-phycourobilin <= an apo-[C-phycocyanin alpha-subunit] + (3E)-phycoerythrobilin

Names: R-phycocyanin alpha-cysteine-84 phycourobilin lyase/isomerase
EC numbers: 4.4.1.33 (R-phycocyanin alpha-cysteine-84 phycourobilin lyase/isomerase)
Source identifiers: MetaCyc RXN-15990
MetaNetX MNXR119760
